A drug group

## Class
* Hormonal agent
* DG02004  Progesterone
* DG01666  Progesterone receptor agonist

Name of this drug group: Medroxyprogesterone
KEGG drug group DG00458

## Members
* D08166  Medroxyprogesterone (INN)
* D00951  Medroxyprogesterone acetate (JP18/USP)  <JP/US>

## Comment
* ATC code: G03AC06 G03DA02 L02AB02
